Reaction: 1-[(15Z)-tetracos-15-enoyl]-2-acyl-[phosphoglyceride] (MNXM148585) + 2 an oxidized b-type cytochrome (MNXM726594) + 2 H2O (WATER) = 1-tetracosanoyl-2-acyl-[phosphoglyceride] (MNXM148592) + 2 a reduced b-type cytochrome (MNXM726611) + O2 (MNXM735438)
Not balanced or not checked.
Compounds:
- 1-[(15Z)-tetracos-15-enoyl]-2-acyl-[phosphoglyceride] (MNXM148585; metacycM:CPD-17483), C28H50O8P*2, charge -1, SMILES [*]OP(=O)([O-])OC[C@@H](COC(=O)CCCCCCCCCCCCC/C=C\CCCCCCCC)OC([*])=O
- an oxidized b-type cytochrome (MNXM726594; metacycM:Cytochromes-B-Oxidized), C34H30FeN4O4*, charge -1, SMILES [*][Fe-]123N4C5=CC6=[N+]1C(=CC1=C(C=C)C(C)=C(C=C7C(C)=C(CCC(=O)[O-])C(=[N+]72)C=C4C(CCC(=O)[O-])=C5C)N13)C(C)=C6C=C
- H2O (WATER; mnx:WATER), H2O, charge 0, SMILES [H]O[H]
- 1-tetracosanoyl-2-acyl-[phosphoglyceride] (MNXM148592; metacycM:CPD-17484), C28H52O8P*2, charge -1, SMILES [*]OP(=O)([O-])OC[C@@H](COC(=O)CCCCCCCCCCCCCCCCCCCCCCC)OC([*])=O
- a reduced b-type cytochrome (MNXM726611; metacycM:Cytochromes-B-Reduced), C34H30FeN4O4*, charge -2, SMILES [*][Fe-2]123N4C5=CC6=[N+]1C(=CC1=C(C=C)C(C)=C(C=C7C(C)=C(CCC(=O)[O-])C(=[N+]72)C=C4C(CCC(=O)[O-])=C5C)N13)C(C)=C6C=C
- O2 (MNXM735438; chebi:15379), O2, charge 0, SMILES O=O

The same reaction in each source database:
- MetaCyc: 1-tetracosanoyl-2-acyl-[phosphoglyceride] + dioxygen + 2 a ferrocytochrome b5 + 2 H+ => 1-[(15Z)-tetracos-15-enoyl]-2-acyl-[phosphoglyceride] + 2 H2O + 2 a ferricytochrome b5

Names: very-long-chain acyl-lipid omega-9 desaturase
EC numbers: 1.14.19.75 (very-long-chain acyl-lipid omega-9 desaturase)
Source identifiers: MetaCyc RXN-16237
MetaNetX MNXR119962
